Organism: Homo sapiens
Source: PanglaoDB, cell type

Members (22):
- AQP1, CHMP1A, CLDN1, CLDN2, CLIC6, HTR2C, KL, PRLR, Q8CI85, SLC13A4, SLC16A2, SLC23A2, SLC26A11, SLC29A4, SLC2A12, SLC31A1, SLC4A10, SLC4A2, SLC4A5, SOSTDC1, TTR, WFIKKN2

Category: Choroid plexus cells